# Phosphoethanolamine transferase CptA (cptA, b3955, UniProt P0CB39)

Organism: Escherichia coli K-12 MG1655
EC: 2.7.-.-
Specific function: Catalyzes the addition of a phosphoethanolamine moiety to the outer membrane lipopolysaccharide core (By similarity). Catalyzes the addition of a phosphoethanolamine moiety to the outer membrane lipopolysaccharide core (By similarity).

## Pathways
Lipopolysaccharide biosynthesis (ec00540)

## Metabolites
O-Phosphoethanolamine

## References
PMID 8265357, PMID 9278503, PMID 16738553, PMID 16079137